(R,R)-butane-2,3-diol biosynthesis: steps and enzymes across species

Class: Polyol metabolism. Curated in 12 organisms.

Sub-pathway: (R,R)-butane-2,3-diol from pyruvate
Step 1 of 3:
- Acetolactate synthase, catabolic (EC 2.2.1.6), 3 proteins: 2 pyruvate + H(+) = (2S)-2-acetolactate + CO2
- Acetolactate synthase (EC 2.2.1.6), 1 protein: 2 pyruvate + H(+) = (2S)-2-acetolactate + CO2
Step 2 of 3:
- Alpha-acetolactate decarboxylase (EC 4.1.1.5), 11 proteins: (2S)-2-acetolactate + H(+) = (R)-acetoin + CO2
